SynGO synapse annotation of Add2
GO-CAM causal activity model. Organism: Rattus norvegicus.
Rationale: Fig.7: "Colocalization of phosphoadducin with GluR2/4 and specific phosphorylation of adducin in dendritic spines of cultured hippocampal neurons" - "Phosphoadducin was highly concentrated in spots flanking dendrites, which we interpret to be dendritic spines based on colocalization with AMPA receptors (a non-NMDA glutamate receptor) detected using antibody against the GluR2/4 subunits (Fig. (Fig.7,7, a-c, arrowheads)." Fig.8: "Total adducin staining using antibody against the MARCKS-related domain, in contrast to the phosphoadducin, was observed along the entire cell membrane and in the cytoplasm of cell body and dendrites as well as in the dendritic spines (Fig. (Fig.8,8, a-c)." "These results combined with Fig. Fig.77 demonstrate that adducin is uniformly distributed along the plasma membrane and that dendritic spines are the most active sites for adducin phosphorylation in hippocampal neurons.". Experimental description: "Rat Hippocampal Cell Culture"

Annotated activities:
1. activity of Add2 [PMID 9679146]
   occurs in: postsynapse (part of glutamatergic synapse (part of hippocampal formation)) [PMID 9679146]

Gene products: Add2